Cognitive Decline
Key event 2450, AOP-Wiki

Level of organisation: Individual
Upstream events: Brain amyloid-beta (Aβ) accumulation, increased; Synaptic dysfunction

Part of:
- Inhibition of brain insulin-degrading enzyme (IDE) leads to cognitive decline (adult) (AOP 652, as adverse outcome)